Pathway figure: Complement system
Paper: Nephritic Factors: An Overview of Classification, Diagnostic Tools and Clinical Associations. Fernando Corvillo, et al. Front Immunol. 2019;10:886. PMC6491685, Figure 1
Possible Homo sapiens genes, matched automatically to the figure's text: C2, FH, C3, VTN, CR1, CD59, C5

Caption: The complement system. The complement system can be activated by three pathways. The classical (CP) and lectin (LP) pathways involve recognition of target-bound antibody or pathogen-specific carbohydrates by C1q or MBL, respectively. In the alternative pathway (AP), continuous, low-level activation of C3 by spontaneous hydrolysis of the internal C3 thioester, or C3 cleavage by plasma proteases, generates C3(H2O) or C3b. Activation by any of the three pathways leads to the generation of C3 convertase complexes (C4b2a in the CP/LP and C3bBb in the AP) that cleave C3 into C3a and C3b. Additionally, the AP C3 convertase can bind properdin (P), a positive regulator that stabilizes the enzyme, extending its half-life more than 10-fold. The C3b generated can, in turn, forms more AP C3 convertase, allowing amplification of complement activation. The binding of a new C3b molecule to the C3 convertases creates the C5 convertases (C4b2aC3b or C3bBbC3b), which cleave C5 into C5a and C5b. C5b then initiates the terminal complement pathway, which eventually leads to the formation of the membrane attack complex (C5b-9) and lysis of the target cells. Complement activation is controlled at various levels by different soluble and membrane regulatory proteins (indicated within boxes).
